Organism: Clostridium perfringens (strain SM101 / Type A)

Member: Formate--tetrahydrofolate ligase, gene fhs (CPR_2471), UniProt Q0SQ82, EC 6.3.4.3
  (6S)-5,6,7,8-tetrahydrofolate + formate + ATP = (6R)-10-formyltetrahydrofolate + ADP + phosphate [RHEA:20221]
  Evidence for the pathway: by sequence model
Member: Bifunctional protein FolD, gene folD (CPR_1791), UniProt Q0SS01, EC 1.5.1.5, 3.5.4.9
  (6R)-5,10-methylene-5,6,7,8-tetrahydrofolate + NADP(+) = (6R)-5,10-methenyltetrahydrofolate + NADPH [RHEA:22812]
  (6R)-5,10-methenyltetrahydrofolate + H2O = (6R)-10-formyltetrahydrofolate + H(+) [RHEA:23700]
  Function: Catalyzes the oxidation of 5,10-methylenetetrahydrofolate to 5,10-methenyltetrahydrofolate and then the hydrolysis of 5,10-methenyltetrahydrofolate to 10-formyltetrahydrofolate.
  Evidence for the pathway: by sequence model
Member: Serine hydroxymethyltransferase, gene glyA (CPR_1895), UniProt Q0SRQ2, EC 2.1.2.1
  (6R)-5,10-methylene-5,6,7,8-tetrahydrofolate + glycine + H2O = (6S)-5,6,7,8-tetrahydrofolate + L-serine [RHEA:15481]
  Cofactors: pyridoxal 5'-phosphate
  Location: Cytoplasm
  Evidence for the pathway: by sequence model

Pathway: tetrahydrofolate interconversion (one-carbon metabolism) in Clostridium perfringens (strain SM101 / Type A).
